EYA3 (EYA transcriptional coactivator and phosphatase 3)
Homo sapiens, DEPOD

Protein substrates and sites (2):
- POLR2A (RNA polymerase II subunit A): (in vitro); PMID 14628042
- H2AX (H2A.X variant histone): Tyr-143 QASQEy----- (in vitro and in vivo); PMID 19351884, 19234442
